Participants:
- 1,2,3-tri-(9Z-octadecenoyl)-glycerol [triolein]: CHEBI:53753; formula C57H104O6, charge 0; SMILES CCCCCCCC/C=C\CCCCCCCC(=O)OCC(COC(=O)CCCCCCC/C=C\CCCCCCCC)OC(=O)CCCCCCC/C=C\CCCCCCCC
- H2O [water]: CHEBI:15377; formula H2O, charge 0; SMILES O
- 1,2-di-(9Z-octadecenoyl)-sn-glycerol [1,2-dioleoyl-sn-glycerol]: CHEBI:52333; formula C39H72O5, charge 0; SMILES CCCCCCCC/C=C\CCCCCCCC(=O)OC[C@H](CO)OC(=O)CCCCCCC/C=C\CCCCCCCC
- (9Z)-octadecenoate [oleate]: CHEBI:30823; formula C18H33O2, charge -1; SMILES CCCCCCCC/C=C\CCCCCCCC(=O)[O-]
- H(+) [hydron]: CHEBI:15378; formula H, charge 1; SMILES [H+]
Reaction SMILES (left to right): CCCCCCCC/C=C\CCCCCCCC(=O)OCC(COC(=O)CCCCCCC/C=C\CCCCCCCC)OC(=O)CCCCCCC/C=C\CCCCCCCC.[H]O[H]>>CCCCCCCC/C=C\CCCCCCCC(=O)OC[C@H](CO)OC(=O)CCCCCCC/C=C\CCCCCCCC.CCCCCCCC/C=C\CCCCCCCC(=O)[O-].[H+]
Status: approved, chemically balanced.

Enzymes curated in Swiss-Prot (5 proteins, 5 organisms):
- Homo sapiens (Human): LIPF, Gastric triacylglycerol lipase (P07098; physiological direction left-to-right; experimental; PMID:2243091)
- Bos taurus (Bovine): LIPF, Gastric triacylglycerol lipase (Q29458; physiological direction left-to-right; by similarity)
- Canis lupus familiaris (Dog) (Canis familiaris): LIPF, Gastric triacylglycerol lipase (P80035; physiological direction left-to-right; by similarity)
- Mus musculus (Mouse): Lipf, Gastric triacylglycerol lipase (Q9CPP7; physiological direction left-to-right; by similarity)
- Rattus norvegicus (Rat): Lipf, Gastric triacylglycerol lipase (P04634; physiological direction left-to-right; by similarity)

Literature: PMID:8448074, PMID:2243091

These participants make up RHEA:39931: 1,2,3-tri-(9Z-octadecenoyl)-glycerol + H2O = 1,2-di-(9Z-octadecenoyl)-sn-glycerol + (9Z)-octadecenoate + H(+)
Gene Ontology function: GO:0004806 triacylglycerol lipase activity
Specific form of: a triacylglycerol + H2O = a 1,2-diacylglycerol + a fatty acid + H(+) (RHEA:35667); 1,2-di-(9Z-octadecenoyl)-glycerol + (9Z)-octadecenoate + H(+) = 1,2,3-tri-(9Z-octadecenoyl)-glycerol + H2O (RHEA:38379)
